Reaction: L-serine residue (CHEBI:29999) + ATP(4-) (CHEBI:30616) => O-phospho-L-serine(2-) residue (CHEBI:83421) + ADP(3-) (CHEBI:456216) + hydron (CHEBI:15378)

Catalytic residues:
- Asp378 (Asp369 in PDB 1zrz chain A, CATH 1.10.510.10): proton shuttle (general acid/base)
- Lys380 (Lys371 in PDB 1zrz chain A, CATH 1.10.510.10): electrostatic stabiliser
- Asn383 (Asn374 in PDB 1zrz chain A, CATH 1.10.510.10): electrostatic stabiliser

Mechanism proposal 1 (rating 3 of 3): Asp 369 acts as a base by abstracting a proton from the phosphoacceptor, activating it for nucleophilic attack on the gamma phosphorus atom of ATP. Asp 369 is stabilised by a hydrogen bond to its main chain carbonyl from Asn 374. The reaction goes through a pentavalent transition state which is stabilised by Lys 371. The proton picked up by Asp 369 is then probably donated to the leaving group ADP.
Step 1. 
References: (PMID:16125198)

The enzyme is protein kinase C (EC 2.7.11.13), M-CSA entry 756. Reference protein: PRKCI (P41743) of Homo sapiens (Human).
Atypical protein kinase C iota (aPKC iota) from Homo sapiens catalyses the phosphorylation of a protein by hydrolysing ATP to ADP. aPKC iota can phosphorylate a number of different proteins, including interleukin receptor-associated kinase. aPKCs play critical roles in signalling pathways that control cell growth, differentiation and survival. Therefore they constitute targets for the development of novel therapeutics against cancer, for aPKC iota, specifically colon cancer and chronic myelogenous leukemia.
